Organism: Escherichia coli O7:K1 (strain IAI39 / ExPEC)

Sub-pathway: 3-deoxy-D-manno-octulosonate from D-ribulose 5-phosphate
Step 2 of 3: 2-dehydro-3-deoxyphosphooctonate aldolase, gene kdsA (ECIAI39_1551), UniProt B7NUY1, EC 2.5.1.55
  D-arabinose 5-phosphate + phosphoenolpyruvate + H2O = 3-deoxy-alpha-D-manno-2-octulosonate-8-phosphate + phosphate [RHEA:14053]
  Location: Cytoplasm
  Evidence for the pathway: by sequence model

Pathway: 3-deoxy-D-manno-octulosonate biosynthesis (carbohydrate biosynthesis) in Escherichia coli O7:K1 (strain IAI39 / ExPEC).
